Candidate Homo sapiens genes, from OCR of the figure and alias matching: SRC, GIP, CDC42, LMO7, IQGAP1, CTNNB1, RHOA, IGF1R, FER, INSR, ERBB2, SMAD4, SMAD3, FGFR1, NLK, PROC, APC, LRP6, LRP5, CER1, SKP1, SIAH1, CUL1, RBX1, ROCK2, DAAM1

Caption: Visualization of molecular interaction and reaction networks in the KEGG database. (A) Adherens junction. (B) Wnt signaling pathway. Red color represents up-regulation in LSC, green color represents up-regulation in HSC, and yellow color represents no significant change.
Paper: Dysregulated gene expression networks in human acute myelogenous leukemia stem cells. Ravindra Majeti, et al. Proc Natl Acad Sci U S A. 2009 Mar 3;106(9):3396-3401. PMC2642659, Fig. 2
Pathway figure: Visualization of molecular interaction and reaction networks in the KEGG database
